Collagen Type II
Rattus norvegicus, Comparative Toxicogenomics Database, MeSH D024043

Collagen Type II results in decreased expression of mRNA:
- Gata3 (PMID 18499367)

Collagen Type II results in increased secretion of protein:
- Ifng (PMID 18499367)

Collagen Type II results in decreased secretion of protein:
- Il4 (PMID 18499367)

Collagen Type II results in increased expression of mRNA:
- Tbx21 (PMID 18499367)

Interactions in context:
- Genistein inhibits the reaction [Collagen Type II results in decreased expression of GATA3 mRNA] (PMID 18499367)
- Genistein inhibits the reaction [Collagen Type II results in increased secretion of IFNG protein] (PMID 18499367)
- Genistein inhibits the reaction [Collagen Type II results in decreased secretion of IL4 protein] (PMID 18499367)
- Genistein inhibits the reaction [Collagen Type II results in increased expression of TBX21 mRNA] (PMID 18499367)

Effects on cell and tissue processes:
- Collagen Type II results in increased positive regulation of inflammatory response, in Foot (PMID 18499367)
- Genistein inhibits the reaction [Collagen Type II results in increased positive regulation of inflammatory response], in Foot (PMID 18499367)
